17-O-acetylajmaline O-acetylhydrolase
KEGG reaction R07513

Equation:
17-O-Acetylajmaline + H2O <=> Ajmaline + Acetate

Compounds:
H2O (C00001, H2O)
Acetate (C00033, C2H4O2)
Ajmaline (C06542, C20H26N2O2)
17-O-Acetylajmaline (C15985, C22H28N2O3)

Substrate-product pairs:
Ajmaline / 17-O-Acetylajmaline (RC00055)
Acetate / 17-O-Acetylajmaline (RC00523)

Pathways:
Indole alkaloid biosynthesis (map00901)
Biosynthesis of secondary metabolites (map01110)

Enzymes:
acetylajmaline esterase (EC 3.1.1.80)

Orthologs:
acetylajmaline esterase (AAE, K21026)

Cross-references:
RHEA: 22127
